Pathway figure: Simplified overview of the biosynthetic pathway leading from ceramide to sphingosine-1-phosphate
Paper: Benzoxazolone Carboxamides: Potent and Systemically Active Inhibitors of Intracellular Acid Ceramidase. Daniela Pizzirani, et al. Angew Chem Int Ed Engl. 2015 Jan 7;54(2):485-489. PMC4502975, F1

Caption: A simplified overview of the biosynthetic pathway leading from ceramide to sphingosine-1-phosphate. AC: acid ceramidase. SK: sphingosine kinase.
